# putative endonuclease
KEGG ortholog K07461

## Functional classification
KEGG Orthology (KO) > Not Included in Pathway or Brite > Unclassified: genetic information processing > Replication and repair

## Genes in model organisms
Escherichia coli K-12 MG1655: yhbQ
Bacillus subtilis subsp. subtilis 168: yazA
Pseudomonas aeruginosa PAO1: PA3854

## Cross-references
COG: COG2827
